CD226
Organism: Homo sapiens
Identifier: Q15762
Protein name: CD226 antigen

Regulation collected from pathway and interaction resources:
- FYN (Tyrosine-protein kinase Fyn) acts on CD226 [HPRD, PhosphoPoint, PhosphoSite, REACH, SPIKE, Sparser, iPTMnet; PMID 10591186, 12847109, 15684041, 32265229, 21750737, 32774149, 33670993, 16713569]
- PVR (Poliovirus receptor) activates CD226 [CellChatDB, CellPhoneDB, HINT, HPRD, ICELLNET, IntAct, KEGG, Lit-BM-17, SIGNOR, Sparser, UniProt, Wang, Wojtowicz2020, connectomeDB2020; PMID 12913096, 21982860, 30591568, 31253644, 15034010, 33670993, 15607800]
- NECTIN2 (Nectin-2) activates CD226 [Baccin2019, CellChatDB, CellPhoneDB, HINT, HPRD, ICELLNET, KEGG, Lit-BM-17, SIGNOR, UniProt, Wang, connectomeDB2020; PMID 12913096, 21982860, 15536144, 27192565, 15039383, 15607800]
- ITGB2 (Integrin beta-2) activates CD226 [HPRD, Wang; PMID 10591186]
- MCAM (Cell surface glycoprotein MUC18) acts on CD226 [Cellinker; PMID 32589946]
- PRKCA (Protein kinase C alpha type) acts on CD226 [PhosphoNetworks, PhosphoSite, iPTMnet, phosphoELM; PMID 9712030]
- Signalling regulators without a cited paper, each activates CD226: ITGAL [Wang]
- AR (Androgen receptor) regulates transcription of CD226 [HTRIdb; PMID 20610535]
- FOXP3 (Forkhead box protein P3) regulates transcription of CD226 [HTRIdb; PMID 20554955]
- hsa-miR-145 targets the mRNA of CD226 [miRTarBase; PMID 33859759]
- Phosphorylation at Tyr322 by FYN [PhosphoSite, REACH, Sparser; PMID 21750737, 32774149, 33670993]
- Phosphorylation at Ser329 by PRKCA [KEA, PhosphoNetworks, PhosphoSite, phosphoELM; PMID 9712030]
- Binding partners, no direction known: CD226 [HINT, IntAct; PMID 25465800, 30591568, 31253644]

Intercellular roles and location: adhesion, cell adhesion, cell surface, cell surface ligand, extracellular, intracellular, plasma membrane, plasma membrane transmembrane, receptor, transmembrane, transmembrane predicted